Interleukin 10 receptor, α subunit
Class: catalytic receptor
Family: IL-10 receptor family
Genes: human IL10RA; mouse Il10ra; rat Il10ra

Ligands:
- IL-10 [IL10] (agonist; pEC50 9.7-10.3; human; PMID 19161426)